MNXR189539: 5,6,7,8-tetrahydrobiopterin:NADP+ oxidoreductase

Reaction: 5,6,7,8-tetrahydrobiopterin (MNXM1364258) + NADP(+) (MNXM5) = H(+) (MNXM1) + (6R)-L-erythro-6,7-dihydrobiopterin (MNXM730235) + NADPH (MNXM738702)
Mass and charge balanced.
Compounds:
- 5,6,7,8-tetrahydrobiopterin (MNXM1364258; chebi:15372), C9H15N5O3, charge 0, SMILES CC(O)C(O)C1CNC2=C(N1)C(=O)NC(N)=N2
- NADP(+) (MNXM5; chebi:58349), C21H25N7O17P3, charge -3, SMILES NC(=O)C1=CC=C[N+]([C@@H]2O[C@H](COP(=O)([O-])OP(=O)([O-])OC[C@H]3O[C@@H](N4C=NC5=C4N=CN=C5N)[C@H](OP(=O)([O-])[O-])[C@@H]3O)[C@@H](O)[C@H]2O)=C1
- H(+) (MNXM1; mnx:PROTON), H, charge 1, SMILES [H+]
- (6R)-L-erythro-6,7-dihydrobiopterin (MNXM730235; chebi:43120), C9H13N5O3, charge 0, SMILES C[C@H](O)[C@H](O)[C@H]1CNC2=NC(N)=NC(=O)C2=N1
- NADPH (MNXM738702; chebi:57783), C21H26N7O17P3, charge -4, SMILES NC(=O)C1=CN([C@@H]2O[C@H](COP(=O)([O-])OP(=O)([O-])OC[C@H]3O[C@@H](N4C=NC5=C4N=CN=C5N)[C@H](OP(=O)([O-])[O-])[C@@H]3O)[C@@H](O)[C@H]2O)C=CC1
EC numbers: 1.5.1.33 (pteridine reductase); 1.5.1.34 (6,7-dihydropteridine reductase)

The same reaction in each source database:
- BiGG THBPOX_m (5,6,7,8-tetrahydrobiopterin:NADP+ oxidoreductase): Nicotinamide adenine dinucleotide phosphate + Tetrahydrobiopterin = H+ + Nicotinamide adenine dinucleotide phosphate - reduced + 6,7-Dihydrobiopterin
- BiGG r0398 (NADPH:6,7-dihydropteridine oxidoreductase Folate biosynthesis): Nicotinamide adenine dinucleotide phosphate + Tetrahydrobiopterin = H+ + Nicotinamide adenine dinucleotide phosphate - reduced + 6,7-Dihydrobiopterin
- SABIO-RK 1883: H+ + NADPH + 6,7-Dihydrobiopterin = NADP+ + Tetrahydrobiopterin
